A KEGG ortholog group

Reactions catalysed
* 2-Dehydro-3-deoxy-L-arabinonate <=> 2,5-Dioxopentanoate + H2O (R02278)

Pathways
* Ascorbate and aldarate metabolism (map00053)
* Metabolic pathways (map01100)

Functional classification
* Enzymes > 4. Lyases > 4.2  Carbon-oxygen lyases > 4.2.1  Hydro-lyases > 4.2.1.43  2-dehydro-3-deoxy-L-arabinonate dehydratase

Name of this ortholog: 2-keto-3-deoxy-L-arabinonate dehydratase
KEGG ortholog K13876
Symbol: araD
EC: 4.2.1.43

Cross-references
* COG: COG0329

References
* Moore RA et al. Contribution of gene loss to the pathogenic evolution of Burkholderia pseudomallei and Burkholderia mallei. Infect Immun 72:4172-87 (2004) doi:10.1128/IAI.72.7.4172-4187.2004
* Watanabe S et al. Identification and characterization of L-arabonate dehydratase, L-2-keto-3-deoxyarabonate dehydratase, and L-arabinolactonase involved in an alternative pathway of L-arabinose metabolism. Novel evolutionary insight into sugar metabolism. J Biol Chem 281:33521-36 (2006) doi:10.1074/jbc.M606727200
